7-hydroxy-N-(1-((4-(3-hydroxyphenyl)-3,4-dimethyl-1-piperidinyl)methyl)-2-methylpropyl)-1,2,3,4-tetrahydro-3-isoquinolinecarboxamide
Rattus norvegicus, Comparative Toxicogenomics Database, MeSH C433814

Effects on cell and tissue processes:
- 7-hydroxy-N-(1-((4-(3-hydroxyphenyl)-3,4-dimethyl-1-piperidinyl)methyl)-2-methylpropyl)-1,2,3,4-tetrahydro-3-isoquinolinecarboxamide inhibits the reaction [3,4-Dichloro-N-methyl-N-(2-(1-pyrrolidinyl)-cyclohexyl)-benzeneacetamide, (trans)-Isomer results in increased positive regulation of urine volume], in Kidney (PMID 16184376)
